Organism: Pseudomonas aeruginosa PAO1
Location: Unknown
General function: generation of precursor metabolites and energy, oxidation-reduction process, sodium ion transport
Specific function: oxidoreductase activity, acting on NAD(P)H, quinone or similar compound as acceptor, FMN binding

Gene Ontology:
Component: membrane; integral component of membrane; Gram-negative-bacterium-type cell wall
Function: oxidoreductase activity, acting on NAD(P)H, quinone or similar compound as acceptor; FMN binding
Process: generation of precursor metabolites and energy; oxidation-reduction process; sodium ion transport

Protein: Na+-translocating NADH:ubiquinone oxidoreductase subunit Nrq3 Na+-translocating NADH:ubiquinone oxidoreductase gamma subunit (nqrC, PA2997)